RIMS3 (Homo sapiens): relations recorded in Comparative Toxicogenomics Database
Gene-to-gene relations here were derived automatically, often by joining two papers through a shared chemical. They need not mean that one gene acts on the other.

RIMS3 has its expression controlled by NOG [PMID 27188386].
RIMS3 is affected by 17beta-estradiol [PMID 31614463]; 2-methylcholine [PMID 21179406]; 4,4'-sulfonyldiphenol [PMID 31601247]; 5-aza-2'-deoxycytidine [PMID 23300844]; Aflatoxin B2 alpha [PMID 30157460]; CGP 52608 [PMID 28238834]; N(alpha)-methyl-L-tryptophan [PMID 31054353]; N-methyl-4-phenylpyridinium [PMID 24810058]; S-(1,2-dichlorovinyl)-L-cysteine [PMID 35811015]; aldehyde [PMID 25014914]; all-trans-retinoic acid [PMID 21934132, 23724009]; aristolochic acid A [PMID 33212167]; benzo[a]pyrene [PMID 26238291, 27901495, 30157460]; benzo[e]pyrene [PMID 30157460]; bisphenol A [PMID 25181051, 33670352, 36232920]; butanal [PMID 26079696]; cisplatin [PMID 23300844, 27392435]; copper(II) sulfate [PMID 19549813]; dorsomorphin [PMID 27188386]; doxorubicin [PMID 29803840]; entinostat [PMID 26272509, 27188386]; hydrogen peroxide [PMID 20044591, 21179406]; lipopolysaccharide [PMID 35811015]; methapyrilene [PMID 30157460]; methylmercury chloride [PMID 23179753].
RIMS3 is affected by paracetamol [PMID 29067470, 33387578]; pentanal [PMID 26079696]; phenylmercury acetate [PMID 26272509, 27188386]; propanal [PMID 26079696]; silicon dioxide [PMID 25351596, 25895662]; sunitinib [PMID 31533062]; temozolomide [PMID 31758290]; thapsigargin [PMID 22378314]; trichostatin A [PMID 23558232, 28542535]; tunicamycin [PMID 22378314, 29453283]; urethane [PMID 28818685]; valproic acid [PMID 17292431, 22083351, 23179753, 24383497, 24935251, 25979313 and 1 more]; vanadyl sulfate [PMID 16330358]; zoledronic acid [PMID 24714768].
RIMS3 is in a complex with RORA.